Candidate Homo sapiens genes, from OCR of the figure and alias matching: RHEB, TSC2, MTOR, MYC, EIF4E

Caption: Insulin and growth factors (GF) signal through the insulin receptor and its substrate (IRS1), whereas resistance exercise bypasses this receptor and activates protein kinase B (PKB)/akt independently of the insulin receptor. In both cases, the mammalian target of rapamycin (mTOR) is activated leading to protein synthesis via the protooncogene myc, the liberation of eukaryotic initiation factor (eIF) 4E from its repressor the eIF4E binding protein (4E-BP), and the activation of the 70 kDa ribosomal S6 kinase (S6K1).
Paper: Muscle growth: no IGFs, ands, or buts. D Lee Hamilton, et al. J Physiol. 2008 Jan 1;586(Pt 1):5-6. PMC2375563, F1
Pathway figure: Muscle growth: no IGFs, ands, or buts
